Regulon: LexA regulon
Organism: Corynebacterium glutamicum ATCC 13032
Source: RegPrecise 3
Regulator type: Transcription factor
Regulation mode: repressor
Size: 39 genes in 30 operons
Method: comparative genomics reconstruction; positions are relative to the first gene's start codon
Biological process: SOS response
Effector: DNA damage
Regulator family: LexA
Regulator locus tag: cg2114
Regulog: LexA - Corynebacteriaceae

Regulated operons:
Operon cg0713-dinP
  Site: TGGAACAGGTGTTCGA at -40 (score 5.5)
  cg0713: Conserved hypothetical protein
  dinP (cg0714): DNA polymerase IV
Operon cg2733
  Site: TCGAATAACTGTTCGA at -88 (score 4.9)
  cg2733: HNH nuclease
Operon radA
  Site: TCGAACACCGTTTCTC at -48 (score 3.5)
  radA (cg2950): DNA repair protein RadA
Operon cg2683
  Site: TCGAACACGTGAGCGG at -58 (score 4.5)
  cg2683: Conserved hypothetical protein
Operon cg2683
  Sites: TCGAACATGTGAGTGC at -121 (score 4.2); TCGAAAATTTGATCGG at -69 (score 4.3)
  cg2683 (cg2504): Conserved hypothetical protein
Operon cg2683
  Sites: TTGAATAAGTGTTTGA at -103 (score 4.4); TCGAAAGTGTGAGCGG at -72 (score 4.1)
  cg2683 (cg1059): Conserved hypothetical protein
Operon cg0841
  Site: TCGAAAGTATTTCCGA at -87 (score 4)
  cg0841: Hypothetical protein
Operon pdxS-pdxT
  Site: TCAAAAAAGTGGTCTA at -76 (score 4.2)
  pdxS (cg0898): Pyridoxine biosynthesis glutamine amidotransferase, synthase subunit (EC 2.4.2.-)
  pdxT (cg0899): Pyridoxine biosynthesis glutamine amidotransferase, glutaminase subunit (EC 2.4.2.-)
Operon cg0470-cg0471
  Site: TGGAAAATATGTTCGA at -201 (score 5.3)
  cg0470: Hypothetical protein
  cg0471: Hypothetical protein
Operon cg1080
  Site: ATGAAAATTTGTTTGA at -30 (score 3.8)
  cg1080: Predicted multicopper oxidase
Operon cg2026
  Site: TAGCACATATTTTCTA at -102 (score 4.1)
  cg2026: Hypothetical protein
Operon cg0875
  Site: TAGAACATATGTACCA at -37 (score 4.7)
  cg0875: Conserved hypothetical protein
Operon recA-recX
  Site: TCGAACAGTTGTGCGT at -240 (score 5)
  recA (cg2141): Recombination protein RecA
  recX (cg2140): Recombination regulator RecX
Operon blt-cg1289
  Site: TCGATAATATGTTCTA at -79 (score 5.1)
  blt (cg1288): Predicted permease
  cg1289: Predicted multidrug resistance protein
Operon dnaE2
  Site: TGGAAAATTTGTTCTA at -19 (score 5.1)
  dnaE2 (cg0738): Error-prone DNA polymerase
Operon cg1884
  Site: TCGCACATTTTTTCTA at -297 (score 4.3)
  cg1884: Conserved hypothetical protein
Operon divS
  Sites: TGGTACGAGTGTTCGA at -165 (score 4.6); TCGAACATGTGAACGG at -85 (score 4.3)
  divS (cg2113): SOS-inducible cell-division suppressor
Operon cg0742
  Site: TCAAGCACCCGTTCGA at -100 (score 3.7)
  cg0742: Hypothetical protein
Operon cg2381
  Site: TCAAATATGTGTTCGA at -122 (score 5.1)
  cg2381: Conserved hypothetical protein
Operon cg2034
  Site: CCGATCAAATGTTTGA at -22 (score 4)
  cg2034: Hypothetical protein
Operon cg0834
  Site: ACACAAACGTGTTCGA at -62 (score 3.7)
  cg0834: Predicted ABC transporter, substrate binding protein
Operon putP
  Site: TCGTAACCTTGTGCGA at -259 (score 4.1)
  putP (cg1314): Sodium/proline symporter
Operon cg1427-Cg1429
  Site: TTGAACAAATGTTCGG at -63 (score 4.5)
  cg1427: hypothetical protein
  Cg1429 (cg1429): conserved hypothetical protein
Operon ftsK
  Site: TAGAAAACTTGGACGA at -68 (score 4.1)
  ftsK (cg2158): cell division protein, required for cell division and chromosomepartitioning
Operon sbcD-sbcC
  Site: TTGAAGATATGTACGA at -117 (score 4.6)
  sbcD (cg1318): DNA repair exonuclease SbcD
  sbcC (cg1319): ATPase involved in DNA repair
Operon lexA
  Sites: CCGTTCACATGTTCGA at -270 (score 4.1); TCGAACACTCGTACCA at -190 (score 4.4)
  lexA (cg2114): SOS-response repressor LexA
Operon uvrA
  Site: TCGATGCTATGTTCGA at -66 (score 4.5)
  uvrA (cg1560): Excinuclease ABC, subunit A
Operon cg1255
  Site: TCGAATAAATGTTCGA at -68 (score 5.3)
  cg1255: HNH endonuclease
Operon recN
  Site: TAGAAAAAACGTTCGC at -49 (score 4.2)
  recN (cg1602): DNA repair protein RecN
Operon ruvC-ruvA-ruvB
  Site: TCGCAATTGTGTGCTA at -104 (score 4.2)
  ruvC (cg1871): Crossover junction endodeoxyribonuclease RuvC (EC 3.1.22.4)
  ruvA (cg1870): Holliday junction DNA helicase (EC 3.6.4.12) motor protein
  ruvB (cg1869): holliday junction DNA helicase RuvB (EC 3.6.4.12)
